Organism: Gallus gallus

Steps in order:

1. palmitoyl-CoA + serine => 3-dehydrosphinganine + CoASH + CO2
SPTLC (serine palmitoyltransferase) enzyme complexes associated with the endoplasmic reticulum membrane catalyze the reaction of palmitoyl-CoA and serine to form 3-dehydrosphinganine. SPTLC2 and SPTLC3 polypeptides exhibit enzyme activity when either is complexed with SPTLC1. These chicken proteins are known only as the inferred products of genes predicted from the chicken genome sequence; their functional properties are inferred from those of their better-studied mammalian orthologues.
Ser [cytosol] + PALM-CoA [cytosol] => CO2 [cytosol] + 3-ketosphinganine [endoplasmic reticulum membrane] + CoA-SH [cytosol]
Catalysed by: SPTLC1:SPTLC2 [endoplasmic reticulum membrane], serine C-palmitoyltransferase activity (EC 2.3.1.50)
Where:
  Ser = L-serine zwitterion
  PALM-CoA = palmitoyl-CoA(4-)
  3-ketosphinganine = 3-dehydrosphinganine
  CoA-SH = coenzyme A(4-)
  SPTLC1:SPTLC2 = complex of serine palmitoyltransferase 2 (RCJMB04_19n23), SPTLC1 (Unknown)
  serine palmitoyltransferase 2 (RCJMB04_19n23): with N6-pyridoxal phosphate-L-lysine
Followed by: step 2

2. 3-dehydrosphinganine + NADPH + H+ => sphinganine + NADP+
KDSR (3-ketodihydrosphingosine reductase) enzyme associated with the cytosolic face of the endoplasmic reticulum membrane catalyzes the reduction of 3-dehydrosphinganine by NADPH to form sphinganine (dihydrosphingosine). Chicken KDSR is known only as the predicted product of a cDNA identified in a high-throughput experiment. This reaction is inferred from its well-studied human counterpart.
NADPH [cytosol] + 3-ketosphinganine [endoplasmic reticulum membrane] + H+ [cytosol] => SPA [endoplasmic reticulum membrane] + NADP+ [cytosol]
Catalysed by: KDSR (RCJMB04_8j12) [endoplasmic reticulum membrane], 3-dehydrosphinganine reductase activity (EC 1.1.1.102)
Where:
  SPA = sphinganine
Followed by: step 3, step 8

3. sphinganine + stearyl-CoA => dihydroceramide + CoASH
LASS (ceramide synthase / "longevity assurance homolog") enzymes associated with the endoplasmic reticulum membrane catalyze the reaction of sphinganine (dihydrosphingosine) and a long-chain fatty acyl CoA such as stearyl-CoA to form a dihydroceramide and CoASH. Chicken LASS proteins are known only as the predicted products of open reading frames predicted from analysis of the chicken genome sequence. This reaction is inferred from its well-studied human counterpart.
SPA [endoplasmic reticulum membrane] + ST-CoA [cytosol] => DHCE [endoplasmic reticulum membrane] + CoA-SH [cytosol]
Catalysed by: LAG1 homologs, ceramide synthases [endoplasmic reticulum membrane], sphingosine N-acyltransferase activity (EC 2.3.1.24)
Where:
  ST-CoA = stearoyl-CoA(4-)
  DHCE = dihydroceramide
  LAG1 homologs, ceramide synthases = any of LASS3 (Unknown), LASS4 (Unknown), LASS5 (Unknown), LASS6 (Unknown)
Followed by: step 4, step 6

4. dihydroceramide + NAD(P)H + H+ + O2 => ceramide + NAD(P)+ + H2O
DEGS1 (sphingolipid delta(4)-desaturase 1 / “degenerative spermatocyte homolog 1”) enzyme associated with the cytosolic face of the endoplasmic reticulum catalyzes the desaturation of dihydroceramide to form ceramide. Chicken DEGS1 protein is known only as the inferred product of a cDNA identified in a high-throughput survey. This reaction is inferred from its well-studied mammalian counterpart.
DHCE [endoplasmic reticulum membrane] + H+ [cytosol] + O2 [cytosol] + NAD(P)H [cytosol] => NAD(P)+ [cytosol] + ceramide [endoplasmic reticulum membrane] + H2O [cytosol]
Catalysed by: DEGS1 [endoplasmic reticulum membrane], sphingolipid delta-4 desaturase activity (EC 1.14.19.17)
Where:
  NAD(P)H = any of NADH, NADPH
  NAD(P)+ = any of NAD, NADP+
  ceramide = N-acylsphingoid
Followed by: step 5

5. ceramide + H2O => stearate + sphingosine [endoplasmic reticulum]
ACER1 (alkaline ceramidase 1), associated with the endoplasmic reticulum membrane, catalyzes the hydrolysis of ceramide to yield a free fatty acid (annotated here as stearate) and sphingosine. Chicken ACER1 is known only as the inferred protein product of an open reading frame found through ananlysis of the chicken genome. This reaction is inferred from its well-studied mammalian counterpart.
ceramide [endoplasmic reticulum membrane] + H2O [cytosol] => stearate [early endosome] + SPG [endoplasmic reticulum membrane]
Catalysed by: ACER1 (Unknown) [endoplasmic reticulum membrane], N-acylsphingosine amidohydrolase activity (EC 3.5.1.23)
Where:
  stearate = magnesium distearate
  SPG = sphingoid base(1+)

6. dihydroceramide + NADPH + H+ + O2 => phytoceramide + NADP+ + H2O
DEGS2 (sphingolipid C4-hydroxylase 2 / degenerative spermatocyte homolog 2) enzyme associated with the cytosolic face of the endoplasmic reticulum catalyzes the hydroxylation of dihydroceramide to form phytoceramide. Chicken DEGS2 is known only as the inferred protein product of an open reading frame identified by analysis of the chicken genome. This reaction is inferred from its well-studied mammalian counterpart.
DHCE [endoplasmic reticulum membrane] + NADPH [cytosol] + H+ [cytosol] + O2 [cytosol] => H2O [cytosol] + NADP+ [cytosol] + phytoceramide [endoplasmic reticulum membrane]
Catalysed by: DEGS2 (Unknown) [endoplasmic reticulum membrane], sphingolipid C4-monooxygenase activity (EC 1.14.18.5)
Followed by: step 7

7. phytoceramide + H2O => stearate + phytosphingosine
ACER3 (alkaline ceramidase 3) catalyzes the hydrolysis of phytoceramide to yield a free fatty acid (annotated here as stearate) and phytosphingosine. Chicken ACER3 protein is known only as the predicted product of an open reading frame found through analysis of the chhicken genome. This reaction is inferred from its well-studied mammalian counterpart.
H2O [cytosol] + phytoceramide [endoplasmic reticulum membrane] => phytosphingosine [cytosol] + stearate [early endosome]
Catalysed by: ACER3 (Unknown) [endoplasmic reticulum membrane], N-acylsphingosine amidohydrolase activity (EC 3.5.1.23)

8. sphinganine (dihydrosphingosine) +ATP => sphinganine 1-phosphate + ADP
SPHK1 (sphingosine kinase 1) catalyzes the reaction of sphinganine (dihydrosphingosine) and ATP to form dihydrosphingosine 1-phosphate and ADP. Chicken SPHK1 protein is known only as the inferred product of an open reading frame found through analysis of the chicken genome. This reaction is inferred from its well-studied mammalian counterpart.
ATP [cytosol] + SPA [endoplasmic reticulum membrane] => ADP [cytosol] + SPAP [cytosol]
Catalysed by: SPHK1 (Unknown) [cytosol], sphingosine kinase activity (EC 2.7.1.91)
Where:
  SPAP = sphinganine 1-phosphate(1-)

Genes (4): DEGS1, RCJMB04_19n23, RCJMB04_8j12, Unknown

These steps make up the pathway: Sphingolipid metabolism
Reactome R-GGA-433584; GO: sphingolipid metabolic process (GO:0006665)

Part of: Lipid metabolism

Sphingolipids are derivatives of sphingosine (trans-1,3-dihydroxy 2-amino-4-octadecene), an 18-carbon unsaturated amino alcohol. Amide linkage of a fatty acid to sphingosine yields ceramides. Esterification of choline to ceramides yields sphingomyelin, and ceramide glycosylation yields gangliosides. These molecules appear to be essential components of cell membranes, and intermediates in the pathways of sphingolipid synthesis and breakdown modulate processes including apoptosis.
De novo synthesis proceeds in four steps: the reaction of palmitoyl-CoA and serine to form 3-dehydrosphinganine, the reduction of 3-dehydrosphinganine to sphinganine, the reaction of sphinganine and a long-chain fatty acyl CoA to form dihydroceramide, and the desaturation of dihydroceramide to form ceramide.
Other sphingolipids involved in signaling are derived from ceramide and its biosynthetic intermediates. These include sphinganine (dihydrosphingosine) 1-phosphate, phytoceramide, sphingosine, and sphingosine 1-phosphate.
Sphingomyelin is synthesized in a single step in the membrane of the Golgi apparatus from ceramides generated in the endoplasmic reticulum (ER) membrane and transferred to the Golgi by CERT (ceramide transfer protein), an isoform of COL4A3BP that is associated with the ER membrane as a complex with PPM1L (protein phosphatase 1-like) and VAPA or VAPB (VAMP-associated proteins A or B). Sphingomyelin synthesis appears to be regulated primarily at the level of this transport process through the reversible phosphorylation of CERT.
These processes have not been experimentally studied in chickens, but are inferred here from their human counterparts.